Ubiquinone biosynthesis in Podospora anserina (strain S / ATCC MYA-4624 / DSM 980 / FGSC 10383) (Pleurage anserina)

Class: Cofactor biosynthesis

Member: Ubiquinone biosynthesis protein COQ4, mitochondrial, gene COQ4 (Pa_1_17660), UniProt B2AU15, EC 4.1.1.130
  a 4-hydroxy-3-methoxy-5-(all-trans-polyprenyl)benzoate + H(+) = a 2-methoxy-6-(all-trans-polyprenyl)phenol + CO2 [RHEA:81179]
  Cofactors: Zn(2+)
  Location: Mitochondrion inner membrane; Peripheral membrane protein; Matrix side
  Function: Lyase that catalyzes the C1-decarboxylation of 4-hydroxy-3-methoxy-5-(all-trans-polyprenyl)benzoic acid into 2-methoxy-6-(all-trans-polyprenyl)phenol during ubiquinone biosynthesis.
  Evidence for the pathway: by sequence model
